beta-alanine(in) + H(+)(in) = beta-alanine(out) + H(+)(out)
Rhea reaction RHEA:29459

Left side:
- beta-alanine [β-alanine zwitterion] (inside): CHEBI:57966; formula C3H7NO2, charge 0; SMILES [NH3+]CCC(=O)[O-]
- H(+) [hydron] (inside): CHEBI:15378; formula H, charge 1; SMILES [H+]
Right side:
- beta-alanine [β-alanine zwitterion] (outside): CHEBI:57966; formula C3H7NO2, charge 0; SMILES [NH3+]CCC(=O)[O-]
- H(+) [hydron] (outside): CHEBI:15378; formula H, charge 1; SMILES [H+]
Reaction SMILES (left to right): [NH3+]CCC(=O)[O-].[H+]>>[NH3+]CCC(=O)[O-].[H+]
Status: approved, transport across a membrane, chemically balanced.
Cross-references: EcoCyc RXN0-5201; MetaCyc RXN0-5201

Enzymes curated in Swiss-Prot (8 proteins, 5 organisms):
- Escherichia coli (strain K12): cycA, D-serine/D-alanine/glycine transporter (P0AAE0; physiological direction right-to-left; experimental; PMID:15221223)
- Mus musculus (Mouse): Slc36a2, Proton-coupled amino acid transporter 2 (Q8BHK3; experimental; PMID:11959859, PMID:15291811); Slc36a1, Proton-coupled amino acid transporter 1 (Q8K4D3; experimental; PMID:11959859)
- Rattus norvegicus (Rat): Slc36a2, Proton-coupled amino acid transporter 2 (Q8K415; experimental; PMID:12727219, PMID:15644866); Slc36a1, Proton-coupled amino acid transporter 1 (Q924A5; by similarity)
- Bacillus subtilis (strain 168): gabP, Gamma-aminobutyric acid permease (P46349; curator inference; PMID:9677314)
- Homo sapiens (Human): SLC36A2, Proton-coupled amino acid transporter 2 (Q495M3; by similarity); SLC36A1, Proton-coupled amino acid transporter 1 (Q7Z2H8; by similarity)

Literature: PMID:12893527, PMID:15291811, PMID:11959859, PMID:15221223
